Reaction: methylglyoxal (MNXM310) + a reduced factor 420 (MNXM5291) = (S)-lactaldehyde (MNXM732880) + an oxidized factor 420 (MNXM737667)
Not balanced or not checked.

The same reaction in each source database:
- MetaCyc: (S)-lactaldehyde + an oxidized factor 420 <= methylglyoxal + a reduced factor 420
- ModelSEED: H+ + L-Lactaldehyde + Oxidized-Factor-F420 = 2-Oxopropanal + Reduced-Factor-F420

Names: methylglyoxal reductase (F420-dependent); RXN-10064.c; secondary-alcohol dehydrogenase (coenzyme-F420)
EC numbers: 1.1.1.-; 1.1.98.5 (secondary-alcohol dehydrogenase (coenzyme-F420))
Source identifiers: MetaCyc RXN-10064, ModelSEED rxn20835
MetaNetX MNXR116303
